Targeting oncogenic mutations in colorectal cancer using cryptotanshinone
Targeting oncogenic mutations in colorectal cancer using cryptotanshinone. Haswanth Vundavilli, et al. PLoS One. 2021;16(2):e0247190. PMC7888617, F4

We assigned a green color to a gene with an ROP < 1 and a red color to a gene with an ROP > 1. The key oncogenes and tumor suppressor genes in the pathway have an ROP > 1 (marked red) signifying their role in tumor progression.

Automatic matches of the figure's words to Homo sapiens gene names (unchecked): ERBB2, APC, CCND1, RAC1, CTNNB1, MYC, RHEB, MTOR, BAD, BCL2, GRB2, HBEGF, ERBB3, SP1, EGFR, EGF
